Target: Pim-1 proto-oncogene, serine/threonine kinase
Class: enzyme
Family: PIM family
Genes: human PIM1; mouse Pim1; rat Pim1

Ligands:
- AZD1208 (inhibitor, inhibition; pKi 10.8; human; PMID 24900629)
- Akt inhibitor X (inhibitor, inhibition; pIC50 5.9; human)
- CX-5011 (inhibitor, inhibition; pIC50 5.6; human; PMID 21870818)
- CX-5279 (inhibitor, inhibition; pIC50 5.1; human; PMID 21870818)
- CX-6258 (inhibitor, inhibition, non-selective; pIC50 8.3; human; PMID 24900437)
- GDC-0339 (inhibitor, inhibition; pKi 10.5; human; PMID 30715878)
- LGB321 (inhibitor, inhibition, non-selective; pKi 12.0; human; PMID 24474669)
- PIM447 (inhibitor, inhibition; pKi 11.2; human; PMID 26505898)
- SGI-1776 (inhibitor, inhibition; pIC50 8.1; human; PMID 22924342)
- XL413 (inhibitor, inhibition; pIC50 7.4; human; PMID 22560567)
- compound 14k [PMID: 21982499] (inhibitor, inhibition; pIC50 8.3; human; PMID 21982499)
- compound 2 [PMID: 22560567] (inhibitor, inhibition; pIC50 6.5; human; PMID 22560567)
- compound 20 [PMID: 22136433] (inhibitor, inhibition; pIC50 7.2; human; PMID 22136433)
- compound 28 [PMID: 30624936] (inhibitor, inhibition; pIC50 7.3; human; PMID 30624936)
- compound 2j [PMID: 41873579] (inhibitor, inhibition; pIC50 7.4; human; PMID 41873579)
- dapolsertib (inhibitor, inhibition; human)
- leucettine L41 (inhibitor, inhibition; pIC50 8.4; human; PMID 21615147)
- nuvisertib (inhibitor, inhibition; pKi 8.3; human; PMID 24953177)
- ruboxistaurin (inhibitor, inhibition; pIC50 6.7; human; PMID 18077363)
- silmitasertib (inhibitor, inhibition; pIC50 6.7; human; PMID 21870818)
- uzansertib (inhibitor, inhibition; pIC50 9.6; human; PMID 29927999)
- voruciclib (inhibitor, inhibition, non-selective; pIC50 7.1; human; PMID 26606677)